diepoxybutane
Rattus norvegicus, Comparative Toxicogenomics Database, MeSH C007366

Diepoxybutane results in decreased expression of mRNA:
- Adcyap1 (PMID 12242682)

Diepoxybutane results in decreased activity of protein:
- Mmp9 (PMID 12242682)

Interactions in context:
- GSTT1 protein affects the metabolism of and results in increased activity of diepoxybutane (PMID 7578934)
